Regulator: olaparib
Type: chemical
Organism: Homo sapiens
Identifier: CHEBI:83766

Targets:
1. olaparib (chemical) down-regulates PARP1 by chemical inhibition. Other
2. olaparib (chemical) down-regulates PARP2 by chemical inhibition. Other
3. olaparib (chemical) down-regulates the activity of PARP3 by chemical inhibition. PMID 25981132